Slc25a12: innate immunity interactions
Curated in InnateDB. Organism: Mus musculus.

- Complex of 291 interactors (physical association; G3bp1 rna, Mug1 rna, Sepsecs rna, Kif24 rna, Rtn3 rna, Tmem210 rna, Bpifb5 rna, Bcas1 rna, Mamld1 rna, 4933411K16Rik rna, Mfge8 rna, Tead3 rna, Cope rna, P4htm rna, Dnttip1 rna, Rab11fip2 rna, Dnajc10 rna, Src rna, Fbxo28 rna, Fstl4 rna, Mrpl15 rna, Zc3h10 rna, Mob3b rna, Mt4 rna, Bdkrb1 rna, Hmox1 rna, 6030452D12Rik rna, Ubr3 rna, Ikbke rna, Ctnna1 rna, Dcaf7 rna, Kndc1 rna, Camk1g rna, Dcaf5 rna, Hira rna, Ranbp2 rna, Kpnb1 rna, Mink1 rna, BC025446 rna, 1700019G17Rik rna, Ddx17 rna, Taar9 rna, Pgf rna, Mapk8ip2 rna, Rps2 rna, Slc25a4 rna, Chid1 rna, Slc25a1 rna, Pycrl rna, Tmprss3 rna, Gm6460 rna, Draxin rna, Tnxb rna, Fus rna, Rangap1 rna, Stk17b rna, Gtpbp6 rna, Fgfr4 rna, Miox rna, 2310061C15Rik rna, Tnrc6c rna, Nlrc5 rna, Epn1 rna, Dlst rna, Neu1 rna, Asb13 rna, Rere rna, Luc7l2 rna, Srsf1 rna, Ccnc rna, Ebf4 rna, Chd4 rna, Mknk2 rna, Hadh rna, Scarf2 rna, 2310036O22Rik rna, Acsf2 rna, Cxcr4 rna, Ddi2 rna, Mtch2 rna, Zfp692 rna, Ifngr2 rna, March6 rna, Rundc3a rna, Snhg3 rna, Kpna2 rna, Sox15 rna, BC005537 rna, Hdac10 rna, Pcsk7 rna, Npm3 rna, Pfkl rna, Gabarap rna, Serpina10 rna, Ddx51 rna, Sdk2 rna, Csnk1g2 rna, Pi4ka rna, Rnf115 rna, Sumo3 rna, Gnpat rna, Masp2 rna, Tbrg4 rna, Vamp2 rna, Sdf2l1 rna, Alg9 rna, Cth rna, Parvg rna, Tssk5 rna, Sh3rf1 rna, Zranb2 rna, Sec24c rna, Recql5 rna, Psmd6 rna, Parl rna, Rsl24d1 rna, Rnf5 rna, Mdn1 rna, Rab4b rna, Rexo1 rna, Thumpd3 rna, Atp13a2 rna, Pou2af1 rna, Timm23 rna, Chd3 rna, Tmbim6 rna, Ifrd2 rna, Srsf5 rna, Gnas rna, Smg5 rna, Hnrnpab rna, Mal rna, Pex19 rna, Srpr rna, Rnf4 rna, Olfr1163 rna, Traf2 rna, Bap1 rna, Aspa rna, Shisa5 rna, Acaca rna, Ddx50 rna, Olfr684 rna, Rbx1 rna, Coq6 rna, Dtnb rna, Eif4g1 rna, Morc2a rna, Opn5 rna, Anapc2 rna, Lrrc33 rna, Rabggtb rna, Pdia6 rna, Tcf3 rna, Glt8d1 rna, Wdr61 rna, Inhbb rna, Adnp2 rna, Ilf3 rna, Ubp1 rna, Ranbp3 rna, R3hdm1 rna, Mcm7 rna, Xrn2 rna, Hiat1 rna, Mcm4 rna, Pa2g4 rna, P2rx4 rna, Dand5 rna, Slc29a1 rna, Elovl1 rna, Ccna2 rna, Rbm38 rna, Dtymk rna, Appbp2 rna, ORF61 rna, Mef2d rna, Mkrn1 rna, Tkt rna, Ddx49 rna, Dgkz rna, Amy1 rna, Nat10 rna, Ankzf1 rna, Cabin1 rna, Ptp4a2 rna, Lactb2 rna, Pml rna, Imp3 rna, Polr2d rna, Bst2 rna, Emd rna, 2010204K13Rik rna, D4Wsu53e rna, Lrrc71 rna, Rcl1 rna, Arhgap23 rna, Ahcy rna, Bhlhe40 rna, Cyb5r1 rna, Bag3 rna, Ivns1abp rna, Lphn1 rna, Ak2 rna, Spcs3 rna, Tug1 rna, Nedd8 rna, B4galt1 rna, Pitpnm2 rna, 2410001C21Rik rna, Actc1 rna, Rasal1 rna, Rnf123 rna, TDPOZ1 rna, 1300001I01Rik rna, Xrcc6bp1 rna, Rer1 rna, Cyb5b rna, Pcnp rna, Stmn1 rna, Nup62 rna, Gna11 rna, Ncapd2 rna, Dpp7 rna, Vipas39 rna, Arfgap1 rna, Cd72 rna, Mll2 rna, Klhdc2 rna, Mll3 rna, Rmnd1 rna, 2810008D09Rik rna, Wdr77 rna, Slc35c2 rna, Tlk2 rna, Pdcd6 rna, Irf3 rna, Rgl2 rna, Rrnad1 rna, Clk1 rna, BC005624 rna, Zcchc17 rna, Fermt3 rna, Dync1li1 rna, Ing4 rna, Ace rna, Mettl22 rna, Tef rna, Dnaja3 rna, Pafah1b3 rna, Pdcd11 rna, Atp2a1 rna, Sall1 rna, Ctsa rna, Atg4d rna, Rbm6 rna, Slc25a12 rna, Psmb7 rna, Dctn2 rna, Ino80 rna, Chtop rna, Fbxl3 rna, Bmi1 rna, Csnk1d rna, Arl1 rna, Clcn4-2 rna, Tuba3a rna, Oxct1 rna, Trim25 rna, Tbc1d23 rna, Pnp rna, Mbtd1 rna, Trim11 rna, Akt3 rna, Kif1c rna, Prpsap1 rna, Smap2 rna, Larp1 rna, Olfr456 rna, Supt4h1 rna, Spata2 rna, Uhrf1bp1l rna, Sae1 rna). rna immunoprecipitation, B cell, spleen, PMID 23553835